IGFBP6 (Homo sapiens): relations recorded in Comparative Toxicogenomics Database
This database curates links between chemicals and genes. Its gene-to-gene pairs are inferred by rule, often only because both genes are linked to the same chemical, so the cited papers may not show a direct effect.

IGFBP6 has its expression controlled by INS [PMID 28628672]; NOG [PMID 27188386]; TP53 [PMID 16391388].
IGFBP6 is affected by 1-chloro-2,4-dinitrobenzene [PMID 17374397]; 17beta-estradiol [PMID 14699072, 17978469, 19484750, 19619570]; 2,3,7,8-tetrachlorodibenzodioxine [PMID 17978469, 18724896, 19619570, 36370075]; 3-isobutyl-1-methyl-7H-xanthine [PMID 28628672]; 4,4'-sulfonyldiphenol [PMID 31601247]; 4-(ethoxymethylene)-2-phenyloxazol-5-one [PMID 17374397]; 5-aza-2'-deoxycytidine [PMID 17908484]; 5-fluorouracil [PMID 15352031]; Arsenic [PMID 28615018]; CGP 52608 [PMID 28238834]; Copper [PMID 16391388]; Selenium [PMID 19244175]; Vitamin E [PMID 19244175]; all-trans-retinoic acid [PMID 16249480, 17045167, 17431108, 21934132]; aristolochic acid A [PMID 33212167]; arsenite(3-) [PMID 23974009]; benzo[a]pyrene [PMID 11356909, 27901495, 32234424]; bexarotene [PMID 17178900]; bisphenol A [PMID 20170705]; carbamazepine [PMID 25979313]; chloropicrin [PMID 26352163]; cisplatin [PMID 21278888, 27392435]; cobalt dichloride [PMID 19376846, 24386269]; copper(II) sulfate [PMID 19549813]; cyclosporin A [PMID 25562108].
IGFBP6 is affected by deoxynivalenol [PMID 31863870, 35307453]; dexamethasone [PMID 28628672]; diethylstilbestrol [PMID 15846301, 21658437]; dorsomorphin [PMID 27188386]; doxorubicin [PMID 29803840]; fonofos [PMID 22847954]; fulvestrant [PMID 31601247]; indometacin [PMID 28628672]; mercury dibromide [PMID 27188386]; methotrexate [PMID 21678067]; methylmercury chloride [PMID 23179753, 28001369]; nickel atom [PMID 24768652]; nickel sulfate [PMID 16780908, 17374397]; paracetamol [PMID 26690555, 33387578]; parathion [PMID 22847954]; perfluorooctane-1-sulfonic acid [PMID 32588087]; phenylmercury acetate [PMID 26272509, 27188386]; progesterone [PMID 20864642, 23012394, 23018184]; silicon dioxide [PMID 23806026]; simvastatin [PMID 17428261]; sodium arsenite [PMID 29301061]; sunitinib [PMID 31533062]; temozolomide [PMID 31758290]; terbufos [PMID 22847954]; tert-butyl hydroperoxide [PMID 15336504].
IGFBP6 is affected by testosterone [PMID 15817916]; tris(2-butoxyethyl) phosphate [PMID 29024780]; troglitazone [PMID 19631733]; valproic acid [PMID 25979313]; vemurafenib [PMID 27169980]; zearalenone [PMID 19371625]; zinc pyrithione [PMID 21424779].
IGFBP6 is in a complex with RORA.